Organism: Streptococcus uberis 0140J
Source: RegPrecise 3
Regulator type: Transcription factor
Regulation mode: repressor
Size: 2 genes in 1 operons
Method: comparative genomics reconstruction; positions are relative to the first gene's start codon

Regulated operons:
Operon yemC-bioY2
  Site: TTTGTTACC-(16)-GTTGACACA at -61 (score 7.9)
  yemC (SUB1710): Zinc finger protein
  bioY2 (SUB1709): Substrate-specific component BioY of biotin ECF transporter

Regulon: BirA regulon
Biological process: Biotin biosynthesis
Effector: Biotin
Regulator family: BirA
Regulator locus tag: SUB1213
Regulog: BirA - Streptococcaceae
